XB-ART-50287: An in vivo screen to identify candidate neurogenic genes in the developing Xenopus visual system.
GO-CAM causal activity model. Organism: Xenopus laevis.
Gene products: XB-GENE-17334524, actn1.L, arl9.L, armc8.L, chn1.L, cpeb1.L, ctdnep1.L, elk4.L, ephb1.L, fgf2.L, fmr1.L, fxr1.L, glis2.L, gstp1.L, hat1.L, hspa5.L, lsm6.L, mocs3.L, prkaca.L

Steps, upstream to downstream:
1. activity of gstp1.L [morpholino experiment: PMID 25818835]
   is causally upstream of or within step 24 (neural precursor cell proliferation) [morpholino experiment: PMID 25818835]

2. activity of hspa5.L [morpholino experiment: PMID 25818835]
   is causally upstream of or within step 24 (neural precursor cell proliferation) [morpholino experiment: PMID 25818835]

3. activity of gstp1.L [morpholino experiment: PMID 25818835]
   is causally upstream of, positive effect (+) step 7 (neuron differentiation) [morpholino experiment: PMID 25818835]

4. activity of hspa5.L [morpholino experiment: PMID 25818835]
   is causally upstream of or within step 7 (neuron differentiation) [morpholino experiment: PMID 25818835]

5. activity of armc8.L [morpholino experiment: PMID 25818835]
   is causally upstream of or within step 24 (neural precursor cell proliferation) [morpholino experiment: PMID 25818835]

6. activity of armc8.L [morpholino experiment: PMID 25818835]
   is causally upstream of or within step 7 (neuron differentiation) [morpholino experiment: PMID 25818835]

7. neuron differentiation
   occurs in: superior colliculus [PMID 25818835]
   is causally upstream of or within midbrain development [direct assay: PMID 25818835]

8. activity of fgf2.L [morpholino experiment: PMID 25818835]
   is causally upstream of or within step 24 (neural precursor cell proliferation) [morpholino experiment: PMID 25818835]

9. activity of arl9.L [morpholino experiment: PMID 25818835]
   is causally upstream of or within step 24 (neural precursor cell proliferation) [morpholino experiment: PMID 25818835]

10. activity of chn1.L [morpholino experiment: PMID 25818835]
   is causally upstream of or within step 24 (neural precursor cell proliferation) [morpholino experiment: PMID 25818835]

11. activity of ctdnep1.L [morpholino experiment: PMID 25818835]
   is causally upstream of or within step 24 (neural precursor cell proliferation) [morpholino experiment: PMID 25818835]

12. activity of ephb1.L [morpholino experiment: PMID 25818835]
   is causally upstream of or within step 24 (neural precursor cell proliferation) [morpholino experiment: PMID 25818835]

13. activity of elk4.L [morpholino experiment: PMID 25818835]
   is causally upstream of or within step 24 (neural precursor cell proliferation) [morpholino experiment: PMID 25818835]

14. activity of glis2.L [morpholino experiment: PMID 25818835]
   is causally upstream of or within step 24 (neural precursor cell proliferation) [morpholino experiment: PMID 25818835]

15. activity of hat1.L [morpholino experiment: PMID 25818835]
   is causally upstream of or within step 24 (neural precursor cell proliferation) [morpholino experiment: PMID 25818835]

16. activity of lsm6.L [morpholino experiment: PMID 25818835]
   is causally upstream of or within step 24 (neural precursor cell proliferation) [morpholino experiment: PMID 25818835]

17. activity of actn1.L [morpholino experiment: PMID 25818835]
   is causally upstream of or within step 24 (neural precursor cell proliferation) [morpholino experiment: PMID 25818835]

18. activity of mocs3.L [morpholino experiment: PMID 25818835]
   is causally upstream of or within step 24 (neural precursor cell proliferation) [morpholino experiment: PMID 25818835]

19. activity of fxr1.L [morpholino experiment: PMID 25818835]
   is causally upstream of or within step 24 (neural precursor cell proliferation) [morpholino experiment: PMID 25818835]

20. activity of cpeb1.L [morpholino experiment: PMID 25818835]
   is causally upstream of or within step 24 (neural precursor cell proliferation) [morpholino experiment: PMID 25818835]

21. activity of fmr1.L [morpholino experiment: PMID 25818835]
   is causally upstream of or within step 24 (neural precursor cell proliferation) [morpholino experiment: PMID 25818835]

22. activity of XB-GENE-17334524 [morpholino experiment: PMID 25818835]
   is causally upstream of or within step 24 (neural precursor cell proliferation) [morpholino experiment: PMID 25818835]

23. activity of prkaca.L [morpholino experiment: PMID 25818835]
   is causally upstream of or within step 24 (neural precursor cell proliferation) [morpholino experiment: PMID 25818835]

24. neural precursor cell proliferation
   occurs in: superior colliculus [PMID 25818835]
   is causally upstream of or within midbrain development [direct assay: PMID 25818835]